Text mining of the figure suggests these Homo sapiens genes: CAT, AR, ESAT

Caption: Scheme and coexpression network for a putative flavonol synthesis pathway in tobacco flowers. A, Outline of a potential flavonoid synthesis pathway for tobacco (based on metabolites measured in and Supplemental Fig. S6). CHS, Chalcone synthase; CHI, chalcone isomerase; F3H, flavanone 3-hydroxylase; FLS, flavonol synthase; FGT, flavonol glycosyl transferase. B, Coexpression network of EB427179 (large node) corresponding to tobacco methyltransferase_2 module 177 (). Nodes depict genes (probe set identifiers are associated with nodes), and edges depict coexpression relationships as outlined by . Colored shapes of the nodes indicate the label co-occurrence that the respective gene is associated with. Genes that correspond to enzymes in the flavonoid pathway scheme (A) are highlighted in boldface and are associated with respective boxes. The grayed-out, transparent part of the network represents nodes that are not supported by the .
Paper: FamNet: A Framework to Identify Multiplied Modules Driving Pathway Expansion in Plants. Colin Ruprecht, et al. Plant Physiol. 2016 Mar;170(3):1878-1894. PMC4775111, F10
Pathway figure: Scheme and coexpression network for a putative flavonol synthesis pathway in tobacco flowers
